Organism: Trichodesmium erythraeum (strain IMS101)

Sub-pathway: 1,4-dihydroxy-2-naphthoate from chorismate
Step 2 of 7: 2-succinyl-5-enolpyruvyl-6-hydroxy-3-cyclohexene-1-carboxylate synthase, gene menD (Tery_4077), UniProt Q10XD8, EC 2.2.1.9
  isochorismate + 2-oxoglutarate + H(+) = 5-enolpyruvoyl-6-hydroxy-2-succinyl-cyclohex-3-ene-1-carboxylate + CO2 [RHEA:25593]
  Cofactors: Mg(2+), Mn(2+), thiamine diphosphate
  Function: Catalyzes the thiamine diphosphate-dependent decarboxylation of 2-oxoglutarate and the subsequent addition of the resulting succinic semialdehyde-thiamine pyrophosphate anion to isochorismate to yield 2-succinyl-5-enolpyruvyl-6-hydroxy-3-cyclohexene-1-carboxylate (SEPHCHC).
  Evidence for the pathway: by sequence model
Step 7 of 7: 1,4-dihydroxy-2-naphthoyl-CoA hydrolase, gene Tery_4064, UniProt Q10XE8, EC 3.1.2.28
  1,4-dihydroxy-2-naphthoyl-CoA + H2O = 1,4-dihydroxy-2-naphthoate + CoA + H(+) [RHEA:26309]
  Evidence for the pathway: by sequence model

Pathway: 1,4-dihydroxy-2-naphthoate biosynthesis (quinol/quinone metabolism) in Trichodesmium erythraeum (strain IMS101).
